Organism: Bifidobacterium longum (strain DJO10A)

Regulator: Arginine repressor, gene argR (BLD_0811), UniProt B3DSY8
  Location: Cytoplasm
  Function: Regulates arginine biosynthesis genes.

Sub-pathway: N(2)-acetyl-L-ornithine from L-glutamate
Step 2 of 4: Acetylglutamate kinase, gene argB (BLD_0814), UniProt B3DSZ1, EC 2.7.2.8
  N-acetyl-L-glutamate + ATP = N-acetyl-L-glutamyl 5-phosphate + ADP [RHEA:14629]
  Location: Cytoplasm
  Function: Catalyzes the ATP-dependent phosphorylation of N-acetyl-L-glutamate.
  Evidence for the pathway: by sequence model
Step 3 of 4: N-acetyl-gamma-glutamyl-phosphate reductase, gene argC (BLD_0816), UniProt B3DSZ3, EC 1.2.1.38
  N-acetyl-L-glutamate 5-semialdehyde + phosphate + NADP(+) = N-acetyl-L-glutamyl 5-phosphate + NADPH + H(+) [RHEA:21588]
  Location: Cytoplasm
  Function: Catalyzes the NADPH-dependent reduction of N-acetyl-5-glutamyl phosphate to yield N-acetyl-L-glutamate 5-semialdehyde.
  Evidence for the pathway: by sequence model

Sub-pathway: carbamoyl phosphate from bicarbonate
Step 1 of 1: Carbamoyl phosphate synthase small chain, gene carA (BLD_0084), UniProt B3DQ31, EC 6.3.5.5
  hydrogencarbonate + L-glutamine + 2 ATP + H2O = carbamoyl phosphate + L-glutamate + 2 ADP + phosphate + 2 H(+) [RHEA:18633]
  L-glutamine + H2O = L-glutamate + NH4(+) [RHEA:15889]
  Evidence for the pathway: by sequence model
Step 1 of 1: Carbamoyl phosphate synthase large chain, gene carB (BLD_0085), UniProt B3DQ32, EC 6.3.4.16, 6.3.5.5
  hydrogencarbonate + L-glutamine + 2 ATP + H2O = carbamoyl phosphate + L-glutamate + 2 ADP + phosphate + 2 H(+) [RHEA:18633]
  hydrogencarbonate + NH4(+) + 2 ATP = carbamoyl phosphate + 2 ADP + phosphate + 2 H(+) [RHEA:18029]
  Cofactors: Mg(2+), Mn(2+)
  Function: Large subunit of the glutamine-dependent carbamoyl phosphate synthetase (CPSase). CPSase catalyzes the formation of carbamoyl phosphate from the ammonia moiety of glutamine, carbonate, and phosphate donated by ATP, constituting the first step of 2 biosynthetic pathways, one leading to arginine and/or urea and the other to pyrimidine nucleotides. The large subunit (synthetase) binds the substrates ammonia (free or transferred from glutamine from the small subunit), hydrogencarbonate and ATP and carries out an ATP-coupled ligase reaction, activating hydrogencarbonate by forming carboxy phosphate which reacts with ammonia to form carbamoyl phosphate.
  Evidence for the pathway: by sequence model

Sub-pathway: L-arginine from L-ornithine and carbamoyl phosphate
Step 2 of 3: Argininosuccinate synthase, gene argG (BLD_0810), UniProt B3DSY7, EC 6.3.4.5
  L-citrulline + L-aspartate + ATP = 2-(N(omega)-L-arginino)succinate + AMP + diphosphate + H(+) [RHEA:10932]
  Location: Cytoplasm
  Evidence for the pathway: by sequence model
Step 3 of 3: Argininosuccinate lyase, gene argH (BLD_0809), UniProt B3DSY6, EC 4.3.2.1
  2-(N(omega)-L-arginino)succinate = fumarate + L-arginine [RHEA:24020]
  Location: Cytoplasm
  Evidence for the pathway: by sequence model

Pathway: L-arginine biosynthesis (amino-acid biosynthesis) in Bifidobacterium longum (strain DJO10A).
